LLGL1 (Homo sapiens): relations recorded in Comparative Toxicogenomics Database
Gene-to-gene relations here were derived automatically, often by joining two papers through a shared chemical. They need not mean that one gene acts on the other.

LLGL1 has its expression controlled by FGF2 [PMID 37664457]; NOG [PMID 27188386].
LLGL1 has its state changed by OGA.
LLGL1 is affected by 2-methylcholine [PMID 21179406]; FR900359 [PMID 37730182]; Lactic Acid [PMID 30851411]; N(alpha)-methyl-L-tryptophan [PMID 31054353]; Nor-9-carboxy-delta9-THC [PMID 30521419]; acrylamide [PMID 32763439]; all-trans-retinoic acid [PMID 33167477]; bisphenol A [PMID 33376534, 37664457]; cisplatin [PMID 27392435]; dorsomorphin [PMID 27188386]; enzyme inhibitor [PMID 23301498]; ivermectin [PMID 32959892]; lead(0) [PMID 19921347]; methylmercury chloride [PMID 28001369]; sodium arsenite [PMID 34032870]; sunitinib [PMID 31533062]; tacrolimus hydrate [PMID 29380240]; trichostatin A [PMID 26272509, 27188386]; valproic acid [PMID 25979313].